Complex: SCF(COI1) ubiquitin ligase complex, variant CUL2-RBX1A-ASK7
Organism: Arabidopsis thaliana
Complex Portal accession: CPX-1477
Also called: Cullin-RING ubiquitin Ligase 1 complex; Cullin-Really Interesting New Gene E3 Ligase 1; Cullin-RING E3 ubiquitin ligase 1; SCF-COI1 ubiquitin-ligase complex; CRL1 complex; Cullin-RING Ligase 1 complex
Assembly: Heterotetramer

SCF(COI1) is a member of the SCF (Skp1-Cullin-F-box) E3 ubiquitin ligase family, which catalyse the last step of ubiquitination cascade, promoting transfer of ubiquitin from an E2 enzyme to form a covalent bond with a substrate lysine. It perceives jasmonate signal and degrades Jasmonate ZIM Domain (JAZ) proteins, which repress the transcription factor MYC2 (Q39204) that binds to cis-acting elements of jasmonate response genes.

Properties: CUL2 is rigid and elongated and functions as a scaffold in the complex. ASK7 binds to the N-terminal Cullin repeat region 1 of CUL2 (CR1) and acts as an adapter recruiting the F-box protein COI1 which binds jasmonate and the substrate JAZ proteins. RBX1A binds to the C-terminal cullin-homology domain of CUL2 (CH) and recruits the E2 enzyme. N-terminal tri-helical F-box motif of COI1 binds to ASK7 via its C-terminal horseshoe-shaped solenoid domain formed by 18 tandem leucine-rich repeats (LRR). The top surface of the COI1 LRR domain has three long intra-repeat loops (loop-2, loop-12 and loop-14) that are involved in hormone and polypeptide substrate binding. The short Glu200-Val220 sequence of JAZ family protein TIFY10A (Q9LMA8) functions as the JAZ1 degron. Inositol pentakisphosphate functions as a cofactor of COI1 and potentiates jasmonate perception by the complex.

Gene Ontology: jasmonic acid mediated signaling pathway (GO:0009867); response to jasmonic acid (GO:0009753); SCF ubiquitin ligase complex (GO:0019005)

Components:
jasmonates (CHEBI:24937), 1 copy
zinc(2+) (CHEBI:29105), 3 copies
COI1 (Coronatine-insensitive protein 1, UniProt O04197), 1 copy
RBX1A (RING-box protein 1a, UniProt Q940X7), 1 copy
ASK7 (SKP1-like protein 7, UniProt Q9LSY0), 1 copy
CUL2 (Cullin-2, UniProt Q9SRZ0), 1 copy

EC: 2.3.2.27
Evidence: biological system reconstruction evidence based on inference from background scientific knowledge used in manual assertion (ECO:0005547)
References: PMID 20927106, PMID 21554755